MNXR132740: 6-phospho-3-hexuloisomerase

Reaction: D-arabino-hex-3-ulose 6-phosphate (MNXM1659) = keto-D-fructose 6-phosphate (MNXM89629)
Mass and charge balanced.
Compounds:
- D-arabino-hex-3-ulose 6-phosphate (MNXM1659; chebi:58542), C6H11O9P, charge -2, SMILES O=C([C@H](O)CO)[C@H](O)[C@H](O)COP(=O)([O-])[O-]
- keto-D-fructose 6-phosphate (MNXM89629; chebi:57579), C6H11O9P, charge -2, SMILES O=C(CO)[C@@H](O)[C@H](O)[C@H](O)COP(=O)([O-])[O-]
EC numbers: 5.3.1.27 (6-phospho-3-hexuloisomerase)

The same reaction in each source database:
- SABIO-RK 560: D-Arabino-6-hexulose 3-phosphate = D-Fructose 6-phosphate
